Ventricle
Organism: Homo sapiens
Source: UniProt tissue, tissue

Members (6):
1. ADM, EDNRA, HCN4, HTR4, SPHKAP, TNNT2